Pathway figure: Intersection of COVID-19 and Rheumatoid Arthritis: Shared Mechanisms, Treatment Challenges, and Potential Therapeutic Approaches
Paper: The Intersection of COVID-19 and Rheumatoid Arthritis: Shared Mechanisms, Treatment Challenges, and Potential Therapeutic Approaches. Jie Xiao, et al. Aging Dis. 2023 Aug 1;14(4):1196-1213. PMC10389822, F2
Text mining of the figure suggests these Homo sapiens genes: RELA, BRD4, STAT3

Caption: Activation of NF-KB and JAK-STAT signaling pathway by SARS-CoV-2 and the application of RA drugs in anti-SARS-CoV-2 therapy.
